EC 2.5.1.159: ambP3 (BRENDA)

Protein in Fischerella ambigua: studied in [Hillwig 2014]
Natural substrates and products in Fischerella ambigua: prenyl diphosphate + hapalindole G -> ambiguine A + diphosphate [Hillwig 2014]; prenyl diphosphate + hapalindole U -> ambiguine H + diphosphate [Hillwig 2014]
Substrates and products in Fischerella ambigua: dimethylallyl diphosphate + cis-indole nitrile -> 3-[(Z)-2-isocyanoethenyl]-2-(3-methylbut-2-en-1-yl)-1H-indole + 3-[(Z)-2-isocyanoethenyl]-3-(3-methylbut-2-en-1-yl)-3H-indole + diphosphate [Hillwig 2014]; dimethylallyl diphosphate + hapalindole A -> 6aS,8R,9R,10R,10aR)-8-chloro-9-ethenyl-10-isocyano-6,6,9-trimethyl-1-(3-methylbut-2-en-1-yl)-2,6,6a,7,8,9,10,10a-octahydronaphtho[1,2,3-cd]indole + diphosphate [Hillwig 2014]; geranyl diphosphate + cis-indole nitrile -> 2-[(2E)-3,7-dimethylocta-2,6-dien-1-yl]-3-[(Z)-2-isocyanoethenyl]-1H-indole + 3-[(2E)-3,7-dimethylocta-2,6-dien-1-yl]-3-[(Z)-2-isocyanoethenyl]-3H-indole + diphosphate [Hillwig 2014]; the enzyme does not accept L/D-Trp, trans/cis-1, or Trp-containing linear or cyclic dipeptide as substrates [Hillwig 2014]
kcat in Fischerella ambigua: 0.088 s-1 for hapalindole G (pH and temperature not specified in the publication) [Hillwig 2014]
Application in Fischerella ambigua: the enzyme can be used as a versatile prenylation catalyst for the structural diversification of hapalindoles [Hillwig 2014]
Names used in Fischerella ambigua: ambP3 [Hillwig 2014]

Protein in Fischerella ambigua UTEX1903: studied in [Hillwig 2014]
Natural substrates and products in Fischerella ambigua UTEX1903: prenyl diphosphate + hapalindole G -> ambiguine A + diphosphate [Hillwig 2014]; prenyl diphosphate + hapalindole U -> ambiguine H + diphosphate [Hillwig 2014]
Substrates and products in Fischerella ambigua UTEX1903: dimethylallyl diphosphate + hapalindole A -> 6aS,8R,9R,10R,10aR)-8-chloro-9-ethenyl-10-isocyano-6,6,9-trimethyl-1-(3-methylbut-2-en-1-yl)-2,6,6a,7,8,9,10,10a-octahydronaphtho[1,2,3-cd]indole + diphosphate [Hillwig 2014]; geranyl diphosphate + cis-indole nitrile -> 2-[(2E)-3,7-dimethylocta-2,6-dien-1-yl]-3-[(Z)-2-isocyanoethenyl]-1H-indole + 3-[(2E)-3,7-dimethylocta-2,6-dien-1-yl]-3-[(Z)-2-isocyanoethenyl]-3H-indole + diphosphate [Hillwig 2014]; the enzyme does not accept L/D-Trp, trans/cis-1, or Trp-containing linear or cyclic dipeptide as substrates [Hillwig 2014]

References:
[Hillwig 2014] Hillwig, M.; Zhu, Q.; Liu, X. Biosynthesis of ambiguine indole alkaloids in cyanobacterium Fischerella ambigua (2014), ACS Chem. Biol., 9, 372-377 .